MNXR129500: acylcarnitine hydrolase

Reaction: decanoate (MNXM1043) + (R)-carnitine (MNXM1105737) + H(+) (MNXM1) = O-decanoyl-(R)-carnitine (MNXM1103533) + H2O (WATER)
Mass and charge balanced.
Compounds:
- decanoate (MNXM1043; chebi:27689), C10H19O2, charge -1, SMILES CCCCCCCCCC(=O)[O-]
- (R)-carnitine (MNXM1105737; chebi:16347), C7H15NO3, charge 0, SMILES C[N+](C)(C)C[C@H](O)CC(=O)[O-]
- H(+) (MNXM1; mnx:PROTON), H, charge 1, SMILES [H+]
- O-decanoyl-(R)-carnitine (MNXM1103533; chebi:28717), C17H33NO4, charge 0, SMILES CCCCCCCCCC(=O)O[C@H](CC(=O)[O-])C[N+](C)(C)C
- H2O (WATER; mnx:WATER), H2O, charge 0, SMILES [H]O[H]
EC numbers: 3.1.1.28 (acylcarnitine hydrolase)

The same reaction in each source database:
- SABIO-RK 10190: H2O + O-Decanoyl-L-carnitine = L-Carnitine + Decanoate
- SABIO-RK 10192: H2O + Decanoylcarnitine = L-Carnitine + Decanoate
